Organism: Homo sapiens

Complexes listed under this subunit:
1. [this subunit] x2 [PDB; PDB:6wbp]

Subunit: SEPTIN6